Possible Homo sapiens genes, matched automatically to the figure's text: CD8A, CD8B, GNPTAB, ADAM11, CCL22, HMGB1, CALCR, CALR, SLC6A8, ATP8A2

Caption: Schematic illustration of oral LR‐S‐CD/CpG@LNPs to achieve tumor accumulation, in situ vaccination, and activation of systemic antitumor immune responses against CRC. After oral administration, nanotherapeutics effectively pass through the upper GIT and accumulate in the deep orthotopic tumor tissues under NIR irradiation. Subsequently, CD/CpG@LNPs induce ICD of tumor cells via PTT/PDT and release abundant autoneoantigens. Neoantigens and CpG are employed in concert to facilitate DC maturation and promote the infiltration of CTLs into the colorectal tumor tissues. Moreover, Lactobacillus enhances the antitumor immune responses by upregulation the level of I3A through the tryptophan metabolic pathway. The synergistic treatment modality of PTT/PDT, in situ vaccination, and I3A not only suppresses orthotopic tumors, but also activates systematic antitumor immunity against distant tumors, increases the abundance of gut beneficial bacteria, and decreases the abundance of harmful bacteria
Paper: Nano‐Armed Limosilactobacillus reuteri for Enhanced Photo‐Immunotherapy and Microbiota Tryptophan Metabolism against Colorectal Cancer. Haiting Xu, et al. Adv Sci (Weinh). 2025 Feb;12(7). PMC11831460, F1
Pathway figure: Oral LR‐S‐CD/CpG@LNPs to achieve tumor accumulation, in situ vaccination, and activation of systemic antitumor immune responses against CRC
